# ribitol 2-dehydrogenase
EC 1.1.1.56
Class: Oxidoreductases > Acting on the CH-OH group of donors > With NAD+ or NADP+ as acceptor
Systematic name: ribitol:NAD+ 2-oxidoreductase
Also called: adonitol dehydrogenase; ribitol dehydrogenase A (wild type); ribitol dehydrogenase B (mutant enzyme with different properties); ribitol dehydrogenase D (mutant enzyme with different properties)

## Reaction
- ribitol + NAD+ = D-ribulose + NADH + H+

## Reactions in KEGG
- Ribitol + NAD+ <=> D-Ribulose + NADH + H+ (R01895)

## Substrates
- ribitol; NAD+

## Products
- D-ribulose; NADH; H+

## Pathways
- Pentose and glucuronate interconversions (map00040)
- Metabolic pathways (map01100)

## Orthologs
- ribitol 2-dehydrogenase (rbtD, K00039)

## History
- EC 1.1.1.56 created 1965

## References
- HOLLMANN S and TOUSTER O. The L-xylulose-xylitol enzyme and other polyol dehydrogenases of guinea pig liver mitochondria. J Biol Chem 225:87-102 (1957) PMID:13416220
- NORDLIE RC and FROMM HJ. Ribitol dehydrogenase. II. Studies on the reaction mechanism. J Biol Chem 234:2523-31 (1959) PMID:14427582
- WOOD WA et al. Rihitol and D-arabitol utilization by Aerobacter aerogenes. J Biol Chem 236:2190-5 (1961) PMID:13786517
